RSPO3
Organism: Homo sapiens
Identifier: Q9BXY4
Protein name: R-spondin-3

Regulation collected from pathway and interaction resources:
AR (Androgen receptor) regulates transcription of RSPO3 [HTRIdb; PMID 20610535]
RUNX1 (Runt-related transcription factor 1) induces transcription of RSPO3 [Pavlidis2021; PMID 26735887]

Intercellular roles and location: ecm, extracellular, ligand, ligand regulator, secreted, transmembrane, transmembrane predicted
NetPath pathways: Wnt